Organism: Vibrio vulnificus (strain CMCP6)

Member: Bifunctional protein GlmU, gene glmU (VV1_1023), UniProt Q8DDG6, EC 2.7.7.23, 2.3.1.157
  alpha-D-glucosamine 1-phosphate + acetyl-CoA = N-acetyl-alpha-D-glucosamine 1-phosphate + CoA + H(+) [RHEA:13725]
  N-acetyl-alpha-D-glucosamine 1-phosphate + UTP + H(+) = UDP-N-acetyl-alpha-D-glucosamine + diphosphate [RHEA:13509]
  Cofactors: Mg(2+)
  Location: Cytoplasm
  Evidence for the pathway: by sequence model
Member: Lipid-A-disaccharide synthase, gene lpxB (VV1_1873), UniProt Q8DBE8, EC 2.4.1.182
  a lipid X + a UDP-2-N,3-O-bis[(3R)-3-hydroxyacyl]-alpha-D-glucosamine = a lipid A disaccharide + UDP + H(+) [RHEA:67828]
  Function: Condensation of UDP-2,3-diacylglucosamine and 2,3-diacylglucosamine-1-phosphate to form lipid A disaccharide, a precursor of lipid A, a phosphorylated glycolipid that anchors the lipopolysaccharide to the outer membrane of the cell.
  Evidence for the pathway: by sequence model
Member: UDP-3-O-acylglucosamine N-acyltransferase, gene lpxD (VV1_1870), UniProt Q8DBF1, EC 2.3.1.191
  a UDP-3-O-[(3R)-3-hydroxyacyl]-alpha-D-glucosamine + a (3R)-hydroxyacyl-[ACP] = a UDP-2-N,3-O-bis[(3R)-3-hydroxyacyl]-alpha-D-glucosamine + holo-[ACP] + H(+) [RHEA:53836]
  Evidence for the pathway: by sequence model

Pathway: LPS lipid A biosynthesis (bacterial outer membrane biogenesis) in Vibrio vulnificus (strain CMCP6).
